MNXR132181: reaction in the MetaNetX namespace

Reaction: Enzyme-ligand complex = Glycine oxidase + sulfite
Not balanced or not checked.
Compounds:
- Enzyme-ligand complex (MNXM162296; sabiorkM:29030)
- Glycine oxidase (MNXM162839; sabiorkM:29062)
- sulfite (MNXM726339; chebi:17359), O3S, charge -2, SMILES O=S([O-])[O-]

The same reaction in each source database:
- SABIO-RK 13622: Sulfite + Glycine oxidase = Enzyme-ligand complex
